Pathway figure: Key steps in histone Klac modification
Paper: Emerging role of histone and non-histone lactylation in metabolic reprogramming of female-specific malignancies. Cheng Sun, et al. World J Surg Oncol. 2026;24(NA). PMC12798001, F1

Caption: Key steps in histone Klac modification. A The Warburg effect has been observed across diverse biological systems, including both prokaryotic and eukaryotic organisms. This metabolic pathway is characterized by the cellular preference for converting glucose to pyruvate via glycolysis, which is subsequently reduced to lactate, even under oxygen-sufficient conditions, thereby facilitating rapid energy production and the accumulation of biosynthetic precursors. B The lactate generated during the Warburg effect serves as the fundamental substrate for Klac. It is first activated to form the high-energy donor lactyl-CoA, a reaction catalyzed by certain ATP-dependent enzymes such as ACSS2. This lactyl-CoA then acts as the direct co-substrate for lactate transferases, which catalyze the covalent modification of lysine residues on target proteins. C The Klac modification occurs when lactyl-CoA transfers its “lactyl-” group to specific lysine residues on histones (e.g., H3K18lac) and non-histone proteins. Catalyzed by lactyltransferases (“writers”) such as p300 and KAT2A, this process is metabolically dependent, with its levels directly influenced by fluctuating intracellular lactate concentrations. D The removal of Klac is catalyzed by “eraser” enzymes, including histone deacetylases (HDACs). A key mechanism involves HDAC1 to HDAC3, which remove the lactyl group from lactylated histones (e.g., H3K18lac), reverting them to the unmodified state and thereby maintaining epigenetic plasticity. Klac lysine lactylation, ACSS2 Acetyl-CoA synthetase 2, H3K18lac Histone H3 lysine 18 lactylation, p300 EP300 lysine acetyltransferase, KAT2A Lysine acetyltransferase 2 A
